ANNAT3, annexin D3 (Arabidopsis thaliana)

Lipid-related gene in the LIPID MAPS Proteome Database (LMP009852). Gene ID 818458. UniProt Q9SE45.

Synonyms: ANN3; ANNAT3; annexin 3; ANNEXIN 3; T6A23.4; T6A23_4
Alternate names: annexin D3
Summary: Annexins are calcium binding proteins that are localized in the cytoplasm. When cytosolic Ca2+ increases, they relocate to the plasma membrane.
Induction: Up-regulated by cold and dehydration stresses. Down- regulated by heat shock stress. {ECO:0000269 PubMed:16531057}.
Similarity: Belongs to the annexin (TC 1.A.31.1) family. {ECO:0000305}.
Similarity: Contains 4 annexin repeats. {ECO:0000305}.
Tissue Specificity: Expressed mainly in roots and flowers. Lower in stems and leaves. {ECO:0000269 PubMed:11457958}.
GO function: calcium-dependent phospholipid binding (IEA); calcium ion binding (IEA)
GO process: response to cold (IEP); response to heat (IEP); response to salt stress (IEP); response to water deprivation (IEP)
GO component: vacuole (IDA)
Domains: Annexin; Annexin repeat, conserved site; Annexin_repeat